Reaction class: C2x-C8y:*-N1x:C2x+C2y-C8x+C8y; C5x-C8y:*-*:C2x+C5x+O5x-C8x+C8y+O1a; C5x-C8y:*-*:C2x+C5x+O5x-C8x+C8y+O1a; N1a-N1x:*-C8y:C1c-C1y
KEGG reaction class RC00817 (atom-type changes at the reaction centre, the different atoms and the matched atoms)

Substrate-product pairs:
Dopaquinone / 2-Carboxy-2,3-dihydro-5,6-dihydroxyindole

Reactions:
Dopaquinone <=> 2-Carboxy-2,3-dihydro-5,6-dihydroxyindole (R02962)

Pathways:
Tyrosine metabolism (rn00350)
Metabolic pathways (rn01100)
